Cap Binding Complex (CBC) (Cap Binding Complex (CBC) [nucleoplasm])
Signalling relations curated in SPIKE. Organism: Homo sapiens.
Generated from Reactome Cap_Binding_Complex__CBC___nucleoplasm_1. Matched to Reactome capped intronless pre-mRNA:CBC complex [nucleoplasm]

- Complex with members: NCBP1, NCBP2
- Member of: RNA Pol II (hypophosphorylated):capped pre-mRNA co (complex); capped pre-mRNA:CBC:RNA Pol II (phosphorylated) co (complex); Ligated exon containing complex (complex); 3' end cleaved, ligated exon containing complex (complex); Capped Intronless Histone pre-mRNA:CBP80:CBP20:SLB (complex); Spliceosomal active C complex with lariat containi (complex)